MNXR132387: thermolysin

Reaction: Leu-Phe + N-benzyloxycarbonylglycine = Benzyloxycarbonyl-Gly-Leu-Phe + H2O
Not balanced or not checked.
Compounds:
- Leu-Phe (MNXM1371378; sabiorkM:24586), C15H22N2O3, charge 0, SMILES CC(C)CC(N)C(O)=NC(CC1=CC=CC=C1)C(=O)O
- N-benzyloxycarbonylglycine (MNXM4725; chebi:368997), C10H10NO4, charge -1, SMILES O=C([O-])CNC(=O)OCC1=CC=CC=C1
- Benzyloxycarbonyl-Gly-Leu-Phe (MNXM167211; sabiorkM:29511)
- H2O (WATER; mnx:WATER), H2O, charge 0, SMILES [H]O[H]
EC numbers: 3.4.24.27 (thermolysin)

The same reaction in each source database:
- SABIO-RK 13845: H2O + Benzyloxycarbonyl-Gly-Leu-Phe = Leu-Phe + Benzyloxycarbonyl-Gly
